# PaaR - Various betaproteobacteria

Organism: Various betaproteobacteria
Source: RegPrecise 3
Regulator type: Transcription factor
Regulation mode: repressor
Genomes: Azoarcus sp. EbN1 (12 genes); Thauera sp. MZ1T (2 genes)
Most common sites: ATTGATTGACCGGTCGGTCAAA, TTTGACCGACCGGTCAATCAAT, ATTGATCGACTGGTTGGTCGGA, TCCGACCAACCAGTCGATCAAT

Regulated gene orthologs, most conserved first:
- paaR (Transcriptional regulator of phenylacetic acid degradation, TetR family): 2 of 2 genomes (ebA3555, Tmz1t_2997)
- paaY2 (Phenylacetic acid degradation protein PaaY): 2 of 2 genomes (ebA3540, Tmz1t_2998)
- paaG (Enoyl-CoA hydratase (EC 4.2.1.17)): 1 of 2 genomes (ebA3542)
- paaH (3-hydroxybutyryl-CoA dehydrogenase (EC 1.1.1.157)): 1 of 2 genomes (ebA3543)
- paaI (Phenylacetic acid degradation protein paaI): 1 of 2 genomes (ebA3544)
- paaK (Phenylacetate-coenzyme A ligase (EC 6.2.1.30)): 1 of 2 genomes (ebA3545)
- paaA (Phenylacetate-CoA oxygenase, PaaA subunit): 1 of 2 genomes (ebA3547)
- paaB (Phenylacetate-CoA oxygenase, PaaB subunit): 1 of 2 genomes (ebA3548)
- paaC (Phenylacetate-CoA oxygenase, PaaC subunit): 1 of 2 genomes (ebA3550)
- paaD (Phenylacetate-CoA oxygenase, PaaD subunit): 1 of 2 genomes (ebA3551)
- paaE (Probable phenylacetic acid degradation NADH oxidoreductase paaE (EC 1.-.-.-)): 1 of 2 genomes (ebA3553)
- paaZ (Aldehyde dehydrogenase (EC 1.2.1.3), PaaZ): 1 of 2 genomes (ebA3541)

Biological process: Phenylacetic acid degradation
Effector: Phenylacetyl-CoA
Regulator family: TetR
